LacR regulon
Streptococcus suis 05ZYH33, RegPrecise 3

Biological process: Lactose utilization; Galactose utilization
Effector: D-galactose-6-phosphate
Regulator family: DeoR
Regulator locus tag: SSU05_1045
Regulog: LacR - Streptococcaceae
Regulator type: Transcription factor
Regulation mode: repressor
Size: 9 genes in 1 operons
Method: comparative genomics reconstruction; positions are relative to the first gene's start codon

Regulated operons:
- lacR-SSU05_1044-lacA-lacB-lacC-lacD-lacT-lacF-lacE. Site: ATTAAACAT-(1)-AATAAACGA at -7 (score 7.2). Genes: lacR (SSU05_1045): Lactose utilization transcriptional regulator LacR, DeoR family; SSU05_1044: Hypothetical protein; lacA (SSU05_1043): Galactose-6-phosphate isomerase, LacA subunit (EC 5.3.1.26); lacB (SSU05_1042): Galactose-6-phosphate isomerase, LacB subunit (EC 5.3.1.26); lacC (SSU05_1041): Tagatose-6-phosphate kinase (EC 2.7.1.144); lacD (SSU05_1040): Tagatose 1,6-diphosphate aldolase (EC 4.1.2.40); lacT (SSU05_1039): Lactose utilization transcriptional antiterminator LacT, BglG family; lacF (SSU05_1038): Lactose-specific PTS, EIIA component (EC 2.7.1.69); lacE (SSU05_1037): Lactose-specific PTS, EIIBC component (EC 2.7.1.69).
